Curated chemical-gene interactions, Comparative Toxicogenomics Database
Organism: Homo sapiens

The compound results in decreased expression of protein:
- INS (PMID 16700870)

Interactions in context:
- the compound binds to and results in increased activity of ADRA2A protein (PMID 10217548)
- the compound inhibits the reaction [SLC22A2 protein results in increased uptake of 4-(4-dimethylaminostyryl)-1-methylpyridinium] (PMID 21599003)

Effects on cell and tissue processes:
- the compound results in decreased regulation of blood pressure, in Cardiovascular System (PMID 16700870, 3316304, 7533224)

Compound: moxonidine (MeSH C043482)
